EC 1.7.7.2: ferredoxin-nitrate reductase (BRENDA) (part 3 of 3)

pH Range:
- 7.5 8.4 the enzyme has high activity between pH 7.5 and 8.4; Hydrogenobacter thermophilus [Kameya 2017]

References:
[Kameya 2017] Kameya, M.; Kanbe, H.; Igarashi, Y.; Arai, H.; Ishii, M. Nitrate reductases in Hydrogenobacter thermophilus with evolutionarily ancient features distinctive localization and electron transfer (2017), Mol. Microbiol., 106, 129-141 .